adgra3 (ZFIN:ZDB-GENE-131003-2)
GO-CAM causal activity model. Organism: Danio rerio.

Annotated activities:
- adgra3 acts causally upstream of or within motor neuron migration [PMID 23821037]
- adgra3 acts causally upstream of or within Wnt signaling pathway, planar cell polarity pathway (part of axis elongation) [PMID 23821037]
- adgra3 acts causally upstream of or within regulation of Wnt signaling pathway, planar cell polarity pathway [PMID 23821037]
- adgra3 acts causally upstream of or within convergent extension involved in gastrulation [PMID 23821037]
Other statements:
- adgra3 (located in plasma membrane) [PMID 23821037]